Pathway figure: Alterations in Plasma microRNA and Protein Levels in War Veterans with Chronic Mild Traumatic Brain Injury
Paper: Alterations in Plasma microRNA and Protein Levels in War Veterans with Chronic Mild Traumatic Brain Injury. Vikas Ghai, et al. J Neurotrauma.  June 15, 2020;37(12):1418-1430. PMC7249467, F5
Automatic matches of the figure's words to Homo sapiens gene names (unchecked): BAD, GRB2, HRAS, KRAS, RHOA

Caption: Regulation of vascular endothelial growth factor (VEGF) and neurotrophin signaling pathways by microRNAs (miRNAs) associated with mild traumatic brain injury (mTBI). Network diagram showing miRNAs associated with TBI from plasma or extracellular vesicles (EVs) targeting mRNAs of the VEGF and neurotrophin signaling pathway, including downstream signaling effectors that regulate key biological processes associated with these pathways. miRNAs (yellow diamonds) are shown regulating plasma targets (blue edges and nodes), EV targets (red edges and nodes), or targets identified in both plasma and EV (purple edges and nodes). Color image is available online.
